Organism: Pseudomonas aeruginosa PAO1
Location: Cytoplasmic

Protein: conserved hypothetical protein (PA1299); also called ycgN